Complex: Cd22-Ship-Grb2-Shc complex
Organism: Mus musculus
Source: CORUM 5.0

Subunits:
1. Cd22
2. Grb2
3. Inpp5d
4. Shc1